iYL1228: Cofactor and Prosthetic Group Biosynthesis
Organism: Klebsiella pneumoniae subsp. pneumoniae MGH 78578
151 reactions and 139 genes.

reaction | equation | compartment | EC | gene rule | PMID
ACPS1: Acyl-carrier protein synthase | Apoprotein + CoA → Acyl carrier protein + H+ + Adenosine 3',5'-bisphosphate | cytosol | 2.7.8.7 | acpS | -
ADCS: 4-amino-4-deoxychorismate synthase | Chorismate + L-Glutamine → 4-amino-4-deoxychorismate + L-Glutamate | cytosol | 2.6.1.85 | pabB and pabA | -
ADCL: 4-aminobenzoate synthase | 4-amino-4-deoxychorismate → 4-Aminobenzoate + H+ + Pyruvate | cytosol | 4.1.3.38 | pabC | -
DHPS2: Dihydropteroate synthase | 4-Aminobenzoate + 6-hydroxymethyl-dihydropterin pyrophosphate → Dihydropteroate + Diphosphate | cytosol | 2.5.1.15 | folP | -
DHFS: Dihydrofolate synthase | ATP C10H12N5O13P3 + Dihydropteroate + L-Glutamate → ADP C10H12N5O10P2 + 7,8-Dihydrofolate + H+ + Phosphate | cytosol | 6.3.2.12, 6.3.2.17 | folC | -
DHFR: Dihydrofolate reductase | 7,8-Dihydrofolate + H+ + NADPH ⇌ NADP+ + 5,6,7,8-Tetrahydrofolate | cytosol | 1.5.1.3 | folA or ydgB | -
DXPS: 1-deoxy-D-xylulose 5-phosphate synthase | Glyceraldehyde 3-phosphate + H+ + Pyruvate → CO2 + 1-deoxy-D-xylulose 5-phosphate | cytosol | 2.2.1.7 | dxs | -
DXPRIi: 1-deoxy-D-xylulose reductoisomerase | 1-deoxy-D-xylulose 5-phosphate + H+ + NADPH → 2-C-methyl-D-erythritol 4-phosphate + NADP+ | cytosol | 1.1.1.267 | ispC | -
MEPCT: 2-C-methyl-D-erythritol 4-phosphate cytidylyltransferase | 2-C-methyl-D-erythritol 4-phosphate + CTP C9H12N3O14P3 + H+ → 4-(cytidine 5'-diphospho)-2-C-methyl-D-erythritol + Diphosphate | cytosol | 2.7.7.60 | ispD | -
CDPMEK: 4-(cytidine 5'-diphospho)-2-C-methyl-D-erythritol kinase | 4-(cytidine 5'-diphospho)-2-C-methyl-D-erythritol + ATP C10H12N5O13P3 → 2-phospho-4-(cytidine 5'-diphospho)-2-C-methyl-D-erythritol + ADP C10H12N5O10P2 + H+ | cytosol | 2.7.1.148 | ispE | -
MECDPS: 2-C-methyl-D-erythritol 2,4-cyclodiphosphate synthase | 2-phospho-4-(cytidine 5'-diphospho)-2-C-methyl-D-erythritol → 2-C-methyl-D-erythritol 2,4-cyclodiphosphate + CMP C9H12N3O8P | cytosol | 4.6.1.12 | ispF | -
MECDPDH2: 2C-methyl-D-erythritol 2,4 cyclodiphosphate dehydratase | 2-C-methyl-D-erythritol 2,4-cyclodiphosphate + NADH → 1-hydroxy-2-methyl-2-(E)-butenyl 4-diphosphate + H2O + NAD+ | cytosol | - | ispG | -
DMPPS: 1-hydroxy-2-methyl-2-(E)-butenyl 4-diphosphate reductase (dmpp) | 1-hydroxy-2-methyl-2-(E)-butenyl 4-diphosphate + H+ + NADH → Dimethylallyl diphosphate + H2O + NAD+ | cytosol | 1.17.1.2 | ispH | -
DMATT: Dimethylallyltranstransferase | Dimethylallyl diphosphate + Isopentenyl diphosphate → Geranyl diphosphate + Diphosphate | cytosol | 2.5.1.1 | ispA | -
GRTT: Geranyltranstransferase | Geranyl diphosphate + Isopentenyl diphosphate → Farnesyl diphosphate + Diphosphate | cytosol | 2.5.1.10 | ispA | -
HEMEOS: Heme O synthase | Farnesyl diphosphate + H2O + Protoheme C34H30FeN4O4 → Heme O C49H56FeN4O5 + Diphosphate | cytosol | 2.5.1.- | cyoE | -
OCTDPS: Octaprenyl pyrophosphate synthase | Farnesyl diphosphate + 5 Isopentenyl diphosphate → All-trans-Octaprenyl diphosphate + 5 Diphosphate | cytosol | 2.5.1.90 | ispB | -
DHNAOT4: 1,4-dihydroxy-2-naphthoate octaprenyltransferase | 1,4-Dihydroxy-2-naphthoate + H+ + All-trans-Octaprenyl diphosphate → 2-Demethylmenaquinol 8 + CO2 + Diphosphate | cytosol | 2.5.1.74 | menA | -
AMMQLT8: S-adenosylmethione:2-demthylmenaquinole methyltransferase (menaquinone 8) | 2-Demethylmenaquinol 8 + S-Adenosyl-L-methionine → S-Adenosyl-L-homocysteine + H+ + Menaquinol 8 | cytosol | 2.1.1.163 | ubiE | -
HBZOPT: Hydroxybenzoate octaprenyltransferase | 4-Hydroxybenzoate + All-trans-Octaprenyl diphosphate → 3-Octaprenyl-4-hydroxybenzoate + Diphosphate | cytosol | 2.5.1.39 | ubiA | -
OPHBDC: Octaprenyl-hydroxybenzoate decarboxylase | 3-Octaprenyl-4-hydroxybenzoate + H+ → 2-Octaprenylphenol + CO2 | cytosol | 4.1.1.98 | ubiX or ubiD | -
OPHHX: 2-Octaprenylphenol hydroxylase | 2-Octaprenylphenol + 0.5 O2 → 2-Octaprenyl-6-hydroxyphenol | cytosol | - | ubiB | -
OHPHM: 2-octaprenyl-6-hydroxyphenol methylase | 2-Octaprenyl-6-hydroxyphenol + S-Adenosyl-L-methionine → 2-Octaprenyl-6-methoxyphenol + S-Adenosyl-L-homocysteine + H+ | cytosol | 2.1.1.222 | ubiG | -
OMPHHX: 2-octaprenyl-6-methoxyphenol hydroxylase | 2-Octaprenyl-6-methoxyphenol + 0.5 O2 → 2-Octaprenyl-6-methoxy-1,4-benzoquinol | cytosol | - | ubiH | -
OMBZLM: 2-Octaprenyl-6-methoxy-benzoquinol methylase | 2-Octaprenyl-6-methoxy-1,4-benzoquinol + S-Adenosyl-L-methionine → 2-Octaprenyl-3-methyl-6-methoxy- 1,4-benzoquinol + S-Adenosyl-L-homocysteine + H+ | cytosol | 2.1.1.201 | ubiE | -
OMMBLHX: 2-Octaprenyl-3-methyl-6-methoxy-1,4-benzoquinol hydroxylase | 2-Octaprenyl-3-methyl-6-methoxy- 1,4-benzoquinol + 0.5 O2 → 2-Octaprenyl-3-methyl-5-hydroxy-6-methoxy-1,4-benzoquinol | cytosol | - | ubiF | -
DMQMT: 3-Dimethylubiquinonol 3-methyltransferase | 2-Octaprenyl-3-methyl-5-hydroxy-6-methoxy-1,4-benzoquinol + S-Adenosyl-L-methionine → S-Adenosyl-L-homocysteine + H+ + Ubiquinol-8 | cytosol | 2.1.1.64 | ubiG | -
UDCPDPS: Undecaprenyl diphosphate synthase | Farnesyl diphosphate + 8 Isopentenyl diphosphate → 8 Diphosphate + Undecaprenyl diphosphate | cytosol | 2.5.1.31 | uppS | -
IPDDI: Isopentenyl-diphosphate D-isomerase | Isopentenyl diphosphate ⇌ Dimethylallyl diphosphate | cytosol | 5.3.3.2 | idi | -
IPDPS: 1-hydroxy-2-methyl-2-(E)-butenyl 4-diphosphate reductase (ipdp) | 1-hydroxy-2-methyl-2-(E)-butenyl 4-diphosphate + H+ + NADH → H2O + Isopentenyl diphosphate + NAD+ | cytosol | 1.17.1.2 | ispH | -
PDX5PS: Pyridoxine 5'-phosphate synthase | 1-deoxy-D-xylulose 5-phosphate + NAD+ + O-Phospho-4-hydroxy-L-threonine → CO2 + 2 H2O + H+ + NADH + Pyridoxine 5'-phosphate + Phosphate | cytosol | - | (pdxJ and pdxA) or KPN_01121 | -
PDX5POi: Pyridoxine 5'-phosphate oxidase | O2 + Pyridoxine 5'-phosphate → Hydrogen peroxide + Pyridoxal 5'-phosphate | cytosol | 1.4.3.5 | pdxH | -
ALATA_D2: D-alanine transaminase | D-Alanine + Pyridoxal 5'-phosphate → Pyridoxamine 5'-phosphate + Pyruvate | cytosol | - | ltaE and glyA | -
HYPOE: Hypothetical enyme | H2O + Pyridoxamine 5'-phosphate → Phosphate + Pyridoxamine | cytosol | 3.1.3.74 | - | -
PYDAMK: Pyridoxamine kinase | ATP C10H12N5O13P3 + Pyridoxamine → ADP C10H12N5O10P2 + H+ + Pyridoxamine 5'-phosphate | cytosol | 2.7.1.35 | pdxK | -
PYAM5PO: Pyridoxamine 5'-phosphate oxidase | H2O + O2 + Pyridoxamine 5'-phosphate → Hydrogen peroxide + Ammonium + Pyridoxal 5'-phosphate | cytosol | 1.4.3.5 | pdxH | -
ALATA_L2: Alanine transaminase | L-Alanine + Pyridoxal 5'-phosphate → Pyridoxamine 5'-phosphate + Pyruvate | cytosol | - | ltaE and glyA | -
PYDXPP: Pyridoxal 5-phosphate phosphatase | H2O + Pyridoxal 5'-phosphate → Phosphate + Pyridoxal | cytosol | 3.1.3.74 | - | -
PYDXK: Pyridoxal kinase | ATP C10H12N5O13P3 + Pyridoxal → ADP C10H12N5O10P2 + H+ + Pyridoxal 5'-phosphate | cytosol | 2.7.1.35 | pdxK or pdxY | -
PDXPP: Pyridoxine 5-phosphate phosphatase | H2O + Pyridoxine 5'-phosphate → Phosphate + Pyridoxine | cytosol | 3.1.3.74 | - | -
PYDXNK: Pyridoxine kinase | ATP C10H12N5O13P3 + Pyridoxine → ADP C10H12N5O10P2 + H+ + Pyridoxine 5'-phosphate | cytosol | 2.7.1.35 | pdxK | -
THZPSN: Thiazole phosphate synthesis | ATP C10H12N5O13P3 + L-Cysteine + 1-deoxy-D-xylulose 5-phosphate + L-Tyrosine → 4-Hydroxy-benzyl alcohol + 4-Methyl-5-(2-phosphoethyl)-thiazole + L-Alanine + AMP C10H12N5O7P + CO2 + H2O + H+ + Diphosphate | cytosol | - | thiL or (thiI and iscS and thiS and thiH and thiF and thiG) | -
TMPPP: Thiamine-phosphate diphosphorylase | 2-Methyl-4-amino-5-hydroxymethylpyrimidine diphosphate + 4-Methyl-5-(2-phosphoethyl)-thiazole + H+ → Diphosphate + Thiamin monophosphate | cytosol | 2.5.1.3 | thiE | -
TMPK: Thiamine-phosphate kinase | ATP C10H12N5O13P3 + Thiamin monophosphate → ADP C10H12N5O10P2 + Thiamine diphosphate | cytosol | 2.7.4.16 | thiL or thiI | -
OXGDC2: 2-oxoglutarate decarboxylase | 2-Oxoglutarate + H+ + Thiamine diphosphate → CO2 + Succinate semialdehyde-thiamin diphosphate anion | cytosol | 4.1.1.71 | menD | -
SHCHCS2: 2-succinyl-6-hydroxy-2,4-cyclohexadiene 1-carboxylate synthase | Isochorismate + Succinate semialdehyde-thiamin diphosphate anion → 2-Succinyl-6-hydroxy-2,4-cyclohexadiene-1-carboxylate + Pyruvate + Thiamine diphosphate | cytosol | - | menD | -
SUCBZS: O-succinylbenzoate-CoA synthase | 2-Succinyl-6-hydroxy-2,4-cyclohexadiene-1-carboxylate → H2O + O-Succinylbenzoate | cytosol | 4.2.1.113 | menC | -
SUCBZL: O-succinylbenzoate-CoA ligase | ATP C10H12N5O13P3 + CoA + O-Succinylbenzoate → AMP C10H12N5O7P + Diphosphate + O-Succinylbenzoyl-CoA | cytosol | 6.2.1.26 | menE | -
NPHS: Naphthoate synthase | O-Succinylbenzoyl-CoA → CoA + 1,4-Dihydroxy-2-naphthoate | cytosol | 4.1.3.36 | menB | -
TDP: Thiamin pyrophosphatase | H2O + Thiamine diphosphate → H+ + Phosphate + Thiamin monophosphate | cytosol | 3.6.1.-, 3.6.1.15 | ymfB | -
AOXSr: 8-amino-7-oxononanoate synthase | L-Alanine + H+ + Pimeloyl-CoA ⇌ 8-Amino-7-oxononanoate + CO2 + CoA | cytosol | 2.3.1.47 | bioF | -
AMAOTr: Adenosylmethionine-8-amino-7-oxononanoate transaminase | 8-Amino-7-oxononanoate + S-Adenosyl-L-methionine ⇌ S-Adenosyl-4-methylthio-2-oxobutanoate + 7,8-Diaminononanoate | cytosol | 2.6.1.62 | bioA | -
DBTS: Dethiobiotin synthase | ATP C10H12N5O13P3 + CO2 + 7,8-Diaminononanoate → ADP C10H12N5O10P2 + Dethiobiotin + 3 H+ + Phosphate | cytosol | 6.3.3.3 | bioD | -
BTS4: Biotin synthase | S-Adenosyl-L-methionine + Dethiobiotin + Sulfur → Biotin + 5'-Deoxyadenosine + H+ + L-Methionine | cytosol | 2.8.1.6 | bioB | -
5DOAN: 5'-deoxyadenosine nuclosidase | 5'-Deoxyadenosine + H2O → 5'-deoxyribose + Adenine | cytosol | - | pfs | -
GLUCYS: Gamma-glutamylcysteine synthetase | ATP C10H12N5O13P3 + L-Cysteine + L-Glutamate → ADP C10H12N5O10P2 + Gamma-L-Glutamyl-L-cysteine + H+ + Phosphate | cytosol | 6.3.2.2 | gshA | -
GTHS: Glutathione synthetase | ATP C10H12N5O13P3 + Gamma-L-Glutamyl-L-cysteine + Glycine → ADP C10H12N5O10P2 + Reduced glutathione + H+ + Phosphate | cytosol | 6.3.2.3 | gshB | -
GTHOr: Glutathione oxidoreductase | Oxidized glutathione + H+ + NADPH ⇌ 2 Reduced glutathione + NADP+ | cytosol | 1.8.1.7 | gor | -
GLUTRS: Glutamyl-tRNA synthetase | ATP C10H12N5O13P3 + L-Glutamate + TRNA (Glu) → AMP C10H12N5O7P + L-Glutamyl-tRNA(Glu) + Diphosphate | cytosol | 6.1.1.17, 6.1.1.24 | gltX | -
GLUTRR: Glutamyl-tRNA reductase | L-Glutamyl-tRNA(Glu) + H+ + NADPH → L-Glutamate 1-semialdehyde + NADP+ + TRNA (Glu) | cytosol | 1.2.1.70 | hemA | -
G1SAT: Glutamate-1-semialdehyde aminotransferase | L-Glutamate 1-semialdehyde ⇌ 5-Amino-4-oxopentanoate | cytosol | 5.4.3.8 | hemL | -
PPBNGS: Porphobilinogen synthase | 2 5-Amino-4-oxopentanoate → 2 H2O + H+ + Porphobilinogen | cytosol | 4.2.1.24 | hemB | -
HMBS: Hydroxymethylbilane synthase | H2O + 4 Porphobilinogen → Hydroxymethylbilane + 4 Ammonium | cytosol | 2.5.1.61, 4.3.1.8 | hemC | -
UPP3S: Uroporphyrinogen-III synthase | Hydroxymethylbilane → H2O + Uroporphyrinogen III | cytosol | 4.2.1.75 | hemD | -
UPP3MT: Uroporphyrinogen methyltransferase | 2 S-Adenosyl-L-methionine + Uroporphyrinogen III → 2 S-Adenosyl-L-homocysteine + Dihydrosirohydrochlorin + H+ | cytosol | 2.1.1.107 | hemX or cysG | -
SHCHD2: Sirohydrochlorin dehydrogenase (NAD) | Dihydrosirohydrochlorin + NAD+ → H+ + NADH + Sirohydrochlorin | cytosol | 1.3.1.76 | cysG | -
SHCHF: Sirohydrochlorin ferrochelatase | Fe2+ + Sirohydrochlorin → 3 H+ + Siroheme C42H36FeN4O16 | cytosol | 4.99.1.4 | cysG | -
UPPDC1: Uroporphyrinogen decarboxylase (uroporphyrinogen III) | 4 H+ + Uroporphyrinogen III → 4 CO2 + Coproporphyrinogen III | cytosol | 4.1.1.37 | hemE | -
CPPPGO: Coproporphyrinogen oxidase (O2 required) | Coproporphyrinogen III + 2 H+ + O2 → 2 CO2 + 2 H2O + Protoporphyrinogen IX | cytosol | 1.3.3.3 | hemF | -
PPPGO: Protoporphyrinogen oxidase (aerobic) | 1.5 O2 + Protoporphyrinogen IX → 3 H2O + Protoporphyrin | cytosol | 1.3.3.4 | hemG | -
PPPGO3: Protoporphyrinogen oxidase (anaerobic) | 3 Fumarate + Protoporphyrinogen IX → Protoporphyrin + 3 Succinate | cytosol | 1.3.3.4 | hemG | -
CPPPGO2: Oxygen Independent coproporphyrinogen-III oxidase | 2 S-Adenosyl-L-methionine + Coproporphyrinogen III → 2 CO2 + 2 5'-Deoxyadenosine + 2 L-Methionine + Protoporphyrinogen IX | cytosol | 1.3.98.3, 1.3.99.22 | hemN or yggW | -
OHPBAT: O-Phospho-4-hydroxy-L-threonine:2-oxoglutarate aminotransferase | L-Glutamate + 2-Oxo-3-hydroxy-4-phosphobutanoate ⇌ 2-Oxoglutarate + O-Phospho-4-hydroxy-L-threonine | cytosol | 2.6.1.52 | serC | -
4HTHRS: 4-Hydroxy-L-threonine synthase | H2O + O-Phospho-4-hydroxy-L-threonine → 4-Hydroxy-L-threonine + Phosphate | cytosol | 4.2.3.1 | thrC | -
ASP1DC: Aspartate 1-decarboxylase | L-Aspartate + H+ → Beta-Alanine + CO2 | cytosol | 4.1.1.15, 4.1.1.11 | panD | -
PANTS: Pantothenate synthase | Beta-Alanine + ATP C10H12N5O13P3 + (R)-Pantoate → AMP C10H12N5O7P + H+ + (R)-Pantothenate + Diphosphate | cytosol | 6.3.2.1 | panC | -
PNTK: Pantothenate kinase | ATP C10H12N5O13P3 + (R)-Pantothenate → D-4'-Phosphopantothenate + ADP C10H12N5O10P2 + H+ | cytosol | 2.7.1.33 | coaA | -
PPNCL2: Phosphopantothenate-cysteine ligase | D-4'-Phosphopantothenate + CTP C9H12N3O14P3 + L-Cysteine → N-((R)-4-Phosphopantothenoyl)-L-cysteine + CMP C9H12N3O8P + H+ + Diphosphate | cytosol | 6.3.2.5 | dfp | -
PPCDC: Phosphopantothenoylcysteine decarboxylase | N-((R)-4-Phosphopantothenoyl)-L-cysteine + H+ → CO2 + Pantetheine 4'-phosphate | cytosol | 4.1.1.36 | dfp | -
PTPATi: Pantetheine-phosphate adenylyltransferase | ATP C10H12N5O13P3 + H+ + Pantetheine 4'-phosphate → Dephospho-CoA + Diphosphate | cytosol | 2.7.7.3 | coaD | -
DPCOAK: Dephospho-CoA kinase | ATP C10H12N5O13P3 + Dephospho-CoA → ADP C10H12N5O10P2 + CoA + H+ | cytosol | 2.7.1.24 | coaE | -
TPRDCOAS: Triphosphoribosyl-dephospho-CoA synthase | ATP C10H12N5O13P3 + Dephospho-CoA → 2'-(5''-triphosphoribosyl)-3'-dephospho-CoA + Adenine | cytosol | 2.4.2.52 | citG2 | -
ASPO3: L-aspartate oxidase | L-Aspartate + Ubiquinone-8 → H+ + Iminoaspartate + Ubiquinol-8 | cytosol | - | nadB | -
QULNS: Quinolinate synthase | Dihydroxyacetone phosphate + Iminoaspartate → 2 H2O + Phosphate + Quinolinate | cytosol | 2.5.1.72 | nadA | -
NNDPR: Nicotinate-nucleotide diphosphorylase (carboxylating) | 2 H+ + 5-Phospho-alpha-D-ribose 1-diphosphate + Quinolinate → CO2 + Nicotinate D-ribonucleotide + Diphosphate | cytosol | 2.4.2.19 | nadC | -
NNDMBRT: Nicotinate-nucleotide dimethylbenzimidazole phosphoribosyltransferase | 5,6-Dimethylbenzimidazole + Nicotinate D-ribonucleotide → N1-(5-Phospho-alpha-D-ribosyl)-5,6-dimethylbenzimidazole + H+ + Nicotinate | cytosol | 2.4.2.21 | cobT or cobT | -
RZ5PP: Alpha-ribazole 5-phosphate phosphatase | N1-(5-Phospho-alpha-D-ribosyl)-5,6-dimethylbenzimidazole + H2O → Phosphate + N1-(alpha-D-ribosyl)-5,6-dimethylbenzimidazole | cytosol | 3.1.3.73 | phpB | -
ADOCBLS: Adenosylcobalamin 5'-phosphate synthase | Adenosine-GDP-cobinamide + N1-(alpha-D-ribosyl)-5,6-dimethylbenzimidazole → Adenosylcobalamin + GMP C10H12N5O8P + H+ | cytosol | 2.7.8.26 | cobS | -
CBLAT: Cob(I)alamin adenosyltransferase | ATP C10H12N5O13P3 + Cob(I)alamin + H+ ⇌ Adenosylcobalamin + Inorganic triphosphate | cytosol | 2.5.1.17 | btuR | -
CBIAT: Cobinamide adenyltransferase | ATP C10H12N5O13P3 + Cobinamide + H+ ⇌ Adenosyl cobinamide + Inorganic triphosphate | cytosol | 2.5.1.17 | btuR | -
ADOCBIK: Adenosyl cobinamide kinase | Adenosyl cobinamide + ATP C10H12N5O13P3 → Adenosyl cobinamide phosphate + ADP C10H12N5O10P2 + H+ | cytosol | 2.7.1.156 | cobU | -
ACBIPGT: Adenosyl cobinamide phosphate guanyltransferase | Adenosyl cobinamide phosphate + GTP C10H12N5O14P3 + H+ → Adenosine-GDP-cobinamide + Diphosphate | cytosol | 2.7.7.62 | cobU | -
NAMNPP: Nicotinic acid mononucleotide pyrophosphorylase | ATP C10H12N5O13P3 + H2O + Nicotinate + 5-Phospho-alpha-D-ribose 1-diphosphate → ADP C10H12N5O10P2 + Nicotinate D-ribonucleotide + Phosphate + Diphosphate | cytosol | 6.3.4.21 | pncB | -
ASPO4: L-aspartate oxidase | L-Aspartate + Menaquinone 8 → H+ + Iminoaspartate + Menaquinol 8 | cytosol | - | nadB | -
ASPO5: L-aspartate oxidase | L-Aspartate + Fumarate → H+ + Iminoaspartate + Succinate | cytosol | 1.5.99 | nadB | -
ASPO6: L-aspartate oxidase | L-Aspartate + O2 → Hydrogen peroxide + H+ + Iminoaspartate | cytosol | 1.4.3.16 | nadB | -
BSORx: Biotin sulfoxide reductase | D-biotin d-sulfoxide + H+ + NADH → Biotin + H2O + NAD+ | cytosol | - | bisC | -
BSORy: Biotin sulfoxide reductase | D-biotin d-sulfoxide + H+ + NADPH → Biotin + H2O + NADP+ | cytosol | 1.-.-.- | bisC | -
CHRPL: Chorismate pyruvate lyase | Chorismate → 4-Hydroxybenzoate + Pyruvate | cytosol | 4.1.3.40 | ubiC | -
AMPMS2: 4-amino-2-methyl-5-phosphomethylpyrimidine synthetase | 5-amino-1-(5-phospho-D-ribosyl)imidazole + H2O + NAD+ → 4-Amino-2-methyl-5-phosphomethylpyrimidine + 2 Formate + 3 H+ + NADH | cytosol | - | thiC | -
PMPK: Phosphomethylpyrimidine kinase | 4-Amino-2-methyl-5-phosphomethylpyrimidine + ATP C10H12N5O13P3 → 2-Methyl-4-amino-5-hydroxymethylpyrimidine diphosphate + ADP C10H12N5O10P2 | cytosol | 2.7.4.7 | thiD | -
2MAHMP: 2-Methyl-4-amino-5-hydroxymethylpyrimidine diphosphatase | 2-Methyl-4-amino-5-hydroxymethylpyrimidine diphosphate + H2O → 4-Amino-2-methyl-5-phosphomethylpyrimidine + H+ + Phosphate | cytosol | - | cof or ymfB | -
DHBSH: 2,3-dihydroxybenzoylserine hydrolase | 2,3-dihydroxybenzoylserine + H2O → 2,3-Dihydroxybenzoate + L-Serine | cytosol | - | - | -
DHBD: 2,3-dihydro-2,3-dihydroxybenzoate dehydrogenase | 2,3-Dihydro-2,3-dihydroxybenzoate + NAD+ ⇌ 2,3-Dihydroxybenzoate + H+ + NADH | cytosol | 1.3.1.28 | entA | -
DHBS: 2,3-dihydroxybenzoate adenylate synthase | 2,3-Dihydroxybenzoate + ATP C10H12N5O13P3 + H+ → (2,3-Dihydroxybenzoyl)adenylate + Diphosphate | cytosol | 2.7.7.58 | entE | -
ENTCS: Enterochelin synthase | 3 (2,3-Dihydroxybenzoyl)adenylate + 3 L-seryl-AMP → 6 AMP C10H12N5O7P + Enterochelin + 9 H+ | cytosol | - | entD | -
SERASr: (L-seryl)adenylate synthase | ATP C10H12N5O13P3 + H+ + L-Serine ⇌ Diphosphate + L-seryl-AMP | cytosol | - | entF | -
DHNPA2r: Dihydroneopterin aldolase reversible | Dihydroneopterin → 6-hydroxymethyl dihydropterin + Glycolaldehyde | cytosol | 4.1.2.25 | ygiG | -
HPPK2: 6-hydroxymethyl-dihydropterin pyrophosphokinase | 6-hydroxymethyl dihydropterin + ATP C10H12N5O13P3 → 6-hydroxymethyl-dihydropterin pyrophosphate + AMP C10H12N5O7P + H+ | cytosol | 2.7.6.3 | folK | -
DB4PS: 3,4-Dihydroxy-2-butanone-4-phosphate synthase | D-Ribulose 5-phosphate → 3,4-dihydroxy-2-butanone 4-phosphate + Formate + H+ | cytosol | 4.1.99.12 | ribB | -
RBFSa: Riboflavin synthase | 4-(1-D-Ribitylamino)-5-aminouracil + 3,4-dihydroxy-2-butanone 4-phosphate → 6,7-Dimethyl-8-(1-D-ribityl)lumazine + 2 H2O + Phosphate | cytosol | 2.5.1.9, 2.5.1.78 | ribC | -
RBFSb: Riboflavin synthase | 2 6,7-Dimethyl-8-(1-D-ribityl)lumazine → 4-(1-D-Ribitylamino)-5-aminouracil + Riboflavin C17H20N4O6 | cytosol | 2.5.1.9 | ribH | -
FLVR: Flavin reductase | H+ + NADPH + Riboflavin C17H20N4O6 → NADP+ + Reduced riboflavin | cytosol | 1.5.1.41, 1.5.1.30 | fre or (cysJ and cysI) | -
FLVRx: Flavin reductase (NAD) | H+ + NADH + Riboflavin C17H20N4O6 → NAD+ + Reduced riboflavin | cytosol | 1.5.1.41, 1.5.1.36 | fre | -
RBFK: Riboflavin kinase | ATP C10H12N5O13P3 + Riboflavin C17H20N4O6 → ADP C10H12N5O10P2 + FMN C17H19N4O9P + H+ | cytosol | 2.7.1.26 | ribF | -
FMNAT: FMN adenylyltransferase | ATP C10H12N5O13P3 + FMN C17H19N4O9P + H+ → FAD + Diphosphate | cytosol | 2.7.7.2 | ribF | -
FMNRx: FMN reductase | FMN C17H19N4O9P + H+ + NADH → Reduced FMN + NAD+ | cytosol | 1.5.1.41, 1.5.1.42, 1.5.1.36, 1.5.1.39, 1.5.1.- | fre or ssuE | -
FMNRx2: FMN reductase | FMN C17H19N4O9P + H+ + NADPH → Reduced FMN + NADP+ | cytosol | 1.5.1.38, 1.5.1.39, 1.5.1.- | (cysJ and cysI) or ssuE or fre | -
DXYLK: 1-Deoxy-D-xylulose kinase | ATP C10H12N5O13P3 + 1-deoxy-D-xylulose → ADP C10H12N5O10P2 + 1-deoxy-D-xylulose 5-phosphate + H+ | cytosol | 2.7.1 | xylB | -
E4PD: Erythrose 4-phosphate dehydrogenase | D-Erythrose 4-phosphate + H2O + NAD+ ⇌ 4-Phospho-D-erythronate + 2 H+ + NADH | cytosol | 1.2.1.72 | epd | -
PERD: Erythronate 4-phosphate (4per) dehydrogenase | 4-Phospho-D-erythronate + NAD+ ⇌ H+ + NADH + 2-Oxo-3-hydroxy-4-phosphobutanoate | cytosol | 1.1.1.290 | pdxB | -
FADRx: FAD reductase | FAD + H+ + NADH → FADH2 + NAD+ | cytosol | 1.5.1.37, 1.5.1.36, 1.5.1.45 | fre | -
FADRx2: FAD reductase | FAD + H+ + NADPH → FADH2 + NADP+ | cytosol | 1.5.1.45, 1.5.1.30 | cysJ and cysI | -
FALDH2: Formaldehyde dehydrogenase | Hydroxymethylglutathione + NAD+ ⇌ S-Formylglutathione + H+ + NADH | cytosol | 1.1.1.284 | KPN_01952 | -
SFGTHi: S-Formylglutathione hydralase | S-Formylglutathione + H2O → Formate + Reduced glutathione + H+ | cytosol | 3.1.2.12 | yeiG | -
GDPDPK: GDP diphosphokinase | ATP C10H12N5O13P3 + GDP C10H12N5O11P2 → AMP C10H12N5O7P + H+ + Guanosine 3',5'-bis(diphosphate) | cytosol | 2.7.6.5 | spoT or relA | -
PPGPPDP: Guanosine-3',5'-bis(diphosphate) 3'-diphosphatase | H2O + Guanosine 3',5'-bis(diphosphate) → GDP C10H12N5O11P2 + Diphosphate | cytosol | 3.1.7.2 | spoT | -
FE3Ri: Fe(III) reduction | FADH2 + 2 Iron (Fe3+) → FAD + 2 Fe2+ + 2 H+ | cytosol | - | fre | -
GTHRDHpp: Glutathione hydralase (periplasmic) | Reduced glutathione + H2O → Cys Gly C5H10N2O3S + L-Glutamate | periplasm | 3.4.19.13 | ggt | -
GTPCI: GTP cyclohydrolase I | GTP C10H12N5O14P3 + H2O → 2-Amino-4-hydroxy-6-(erythro-1,2,3-trihydroxypropyl)dihydropteridine triphosphate + Formate + H+ | cytosol | 3.5.4.16 | folE | -
DHPTPE: Dihydroneopterin triphosphate 2'-epimerase | 2-Amino-4-hydroxy-6-(erythro-1,2,3-trihydroxypropyl)dihydropteridine triphosphate ⇌ Dihydromonapterin-triphosphate | cytosol | 5.1.99. | folX | -
DNTPPA: Dihydroneopterin triphosphate pyrophosphatase | 2-Amino-4-hydroxy-6-(erythro-1,2,3-trihydroxypropyl)dihydropteridine triphosphate + H2O → Dihydroneopterin monophosphate + H+ + Diphosphate | cytosol | 3.6.1.67 | ntpA or mutT | -
GTPCII2: GTP cyclohydrolase II (25drapp) | GTP C10H12N5O14P3 + 3 H2O → 2,5-Diamino-6-(ribosylamino)-4-(3H)-pyrimidinone 5'-phosphate + Formate + 2 H+ + Diphosphate | cytosol | 3.5.4.25 | ribA | -
DHPPDA2: Diaminohydroxyphosphoribosylaminopryrimidine deaminase (25drapp) | 2,5-Diamino-6-(ribosylamino)-4-(3H)-pyrimidinone 5'-phosphate + H2O + H+ → 5-Amino-6-(5'-phosphoribosylamino)uracil + Ammonium | cytosol | 3.5.4.26 | ribD | -
APRAUR: 5-amino-6-(5-phosphoribosylamino)uracil reductase | 5-Amino-6-(5'-phosphoribosylamino)uracil + H+ + NADPH → 5-Amino-6-(5'-phosphoribitylamino)uracil + NADP+ | cytosol | 1.1.1.193 | ribD | -
GTPDPK: GTP diphosphokinase | ATP C10H12N5O13P3 + GTP C10H12N5O14P3 → AMP C10H12N5O7P + Guanosine 3'-diphosphate 5'-triphosphate + H+ | cytosol | 2.7.6.5 | relA | -
GTPDPDP: Guanosine-5'-triphosphate,3'-diphosphate diphosphatase | Guanosine 3'-diphosphate 5'-triphosphate + H2O → H+ + Phosphate + Guanosine 3',5'-bis(diphosphate) | cytosol | 3.6.1.40, 3.6.1.11 | gppA | -
ICHORS_copy1: Isochorismate synthase | Chorismate ⇌ Isochorismate | cytosol | 5.4.4.2 | menF | -
ICHORT: Isochorismatase | H2O + Isochorismate → 2,3-Dihydro-2,3-dihydroxybenzoate + Pyruvate | cytosol | 3.3.2.1 | entB | -
ICHORS_copy2: Isochorismate synthase | Chorismate → Isochorismate | cytosol | 5.4.4.2 | entC | -
HETZK: Hydroxyethylthiazole kinase | 4-Methyl-5-(2-hydroxyethyl)-thiazole + ATP C10H12N5O13P3 → 4-Methyl-5-(2-phosphoethyl)-thiazole + ADP C10H12N5O10P2 + H+ | cytosol | 2.7.1.50 | thiM | -
HMPK1: Hydroxymethylpyrimidine kinase (ATP) | 4-Amino-5-hydroxymethyl-2-methylpyrimidine + ATP C10H12N5O13P3 → 4-Amino-2-methyl-5-phosphomethylpyrimidine + ADP C10H12N5O10P2 + H+ | cytosol | 2.7.1.49 | cysZ or thiD | -
NADDP: NAD diphosphatase | H2O + NAD+ → AMP C10H12N5O7P + 2 H+ + NMN C11H14N2O8P | cytosol | 3.6.1.22, 3.6.1.9 | nudC or ligA | -
NMNAT: Nicotinamide-nucleotide adenylyltransferase | ATP C10H12N5O13P3 + H+ + NMN C11H14N2O8P → NAD+ + Diphosphate | cytosol | 2.7.7.18, 2.7.7.1 | nadD or nadR | -
NMNN: NMN nucleosidase | H2O + NMN C11H14N2O8P → H+ + Nicotinamide + Alpha-D-Ribose 5-phosphate | cytosol | 3.2.2.14 | - | -
NNAM: Nicotinamidase | H2O + Nicotinamide → Nicotinate + Ammonium | cytosol | 3.5.1.19 | pncA | -
NADK: NAD kinase | ATP C10H12N5O13P3 + NAD+ → ADP C10H12N5O10P2 + H+ + NADP+ | cytosol | 2.7.1.23 | ppnK | -
NADS1: NAD synthase (nh3) | ATP C10H12N5O13P3 + Deamino-NAD+ + Ammonium → AMP C10H12N5O7P + H+ + NAD+ + Diphosphate | cytosol | 6.3.5.1, 6.3.1.5 | nadE | -
MOHMT: 3-methyl-2-oxobutanoate hydroxymethyltransferase | 3-Methyl-2-oxobutanoate + H2O + 5,10-Methylenetetrahydrofolate → 2-Dehydropantoate + 5,6,7,8-Tetrahydrofolate | cytosol | 2.1.2.11 | panB | -
DPR: 2-dehydropantoate 2-reductase | 2-Dehydropantoate + H+ + NADPH → NADP+ + (R)-Pantoate | cytosol | 1.1.1.169 | apbA or ilvC | -
TMK: Thiamine kinase | ATP C10H12N5O13P3 + Thiamin → ADP C10H12N5O10P2 + H+ + Thiamin monophosphate | cytosol | 2.7.1.89 | ycfN | -